# Kv10.1
Class: voltage-gated ion channel
Family: Voltage-gated potassium channels (Kv)
Genes: human KCNH1; mouse Kcnh1; rat Kcnh1

Ligands:
Approved drug: astemizole (channel blocker; pIC50 6.7; human; PMID 15365094)
Approved drug: dofetilide (channel blocker; pIC50 7.5; human; PMID 16949586)
Approved drug: haloperidol (channel blocker; pIC50 6.2; human; PMID 12522086)
Approved drug: imipramine (channel blocker; pIC50 5.7; human; PMID 15365094)
Approved drug: quinidine (channel blocker; pIC50 5.8; human; PMID 11943152)
Approved drug: terfenadine (channel blocker; pIC50 7.8; human; PMID 15102940)
E4031 (channel blocker; pIC50 6.4; human; PMID 12522086)
LY97241 (channel blocker; pIC50 8.3; human; PMID 12522086)
MK-499 (channel blocker; pIC50 6.0; human; PMID 16949586, 15102940)
calmodulin [CALM1|CALM2|CALM3] (channel blocker; pIC50 7.2; rat; PMID 8790430)
clofilium (channel blocker; pIC50 6.6; human; PMID 12522086)
ICA-105574 (gating inhibitor, inhibition, non-selective; pIC50 5.9; human; PMID 23319419)